Type: complex
Organism: Homo sapiens

Targets:
[this complex] up-regulates the activity of AKT (protein family) by phosphorylation at Ser477, Thr479. PMID 24670654
[this complex] up-regulates the activity of AKT1 by phosphorylation at Ser477, Thr479. PMID 24670654
[this complex] up-regulates CDC6 by phosphorylation at Ser106. PMID 10339564
[this complex] up-regulates the activity of CDC7 by phosphorylation at Thr376. PMID 10846177
[this complex] up-regulates the activity of CDK7 by phosphorylation at Thr170, Ser164. PMID 11113184
[this complex] up-regulates CEBPB by phosphorylation at Thr235. PMID 22369944, PMID 17601773
[this complex] up-regulates ESR1 by phosphorylation at Ser104, Ser118, Ser106. PMID 10428798
[this complex] up-regulates the activity of MASTL by phosphorylation at Thr194. PMID 24391510
[this complex] up-regulates MYBL2 by phosphorylation at Thr444, Ser577, Thr487, Thr494. PMID 9840932
[this complex] up-regulates ORC2 by phosphorylation at Thr226, Thr116. PMID 11931757
[this complex] stabilizes POLL by phosphorylation at Thr553. PMID 18688254
[this complex] up-regulates the activity of RBBP8 by phosphorylation at Ser327. PMID 15485915
[this complex] up-regulates the activity of RRM1 by phosphorylation at Ser559. PMID 32712628
[this complex] up-regulates the activity of SP1 by phosphorylation at Ser59. PMID 11598016
[this complex] up-regulates TP53 by phosphorylation at Ser315. PMID 14640983
[this complex] up-regulates the activity of TSPYL2 by phosphorylation at Ser20, Thr340. PMID 11395479
[this complex] up-regulates UBTF by phosphorylation at Ser389. PMID 11698641
[this complex] up-regulates the activity of UNG by phosphorylation at Ser64, Ser14, Ser12, Ser23. PMID 18079698
[this complex] up-regulates the activity of USP37 by phosphorylation at Ser628. PMID 21596315
[this complex] destabilizes BLM by phosphorylation at Ser175, Thr171. PMID 26028025
[this complex] down-regulates the activity of CDC6 by phosphorylation at Ser54, Ser74. PMID 9889196, PMID 10339564
[this complex] destabilizes CDH1 by phosphorylation at Thr40, Ser36. PMID 23972993
[this complex] down-regulates the activity of CEP76 by phosphorylation at Ser83. PMID 27065328
[this complex] down-regulates ID2 by phosphorylation at Ser5. PMID 9029153
[this complex] destabilizes IDH1 by phosphorylation at Thr157. PMID 34929314
[this complex] destabilizes IDH2 by phosphorylation at Thr197. PMID 34929314
[this complex] down-regulates MCM4 by phosphorylation at Ser32, Thr110, Ser54. PMID 12714602
[this complex] down-regulates the activity of POLM by phosphorylation at Thr21, Ser372, Ser12. PMID 23933132
[this complex] down-regulates RB1 by phosphorylation at Thr821. PMID 9139732
[this complex] down-regulates the activity of RUNX1 by phosphorylation at Ser276. PMID 17015473
[this complex] destabilizes SLBP by phosphorylation at Thr62. PMID 18490441
[this complex] acts, with unknown effect, on INCA1 by phosphorylation at Ser23, Ser191. PMID 15159402
[this complex] acts, with unknown effect, on RAD9A by phosphorylation at Ser328. PMID 23028682
[this complex] acts, with unknown effect, on TP53 by phosphorylation at Ser392. PMID 10884347

Regulator: CyclinA2/CDK2
Identifier: SIGNOR-C83
Members: CCNA2, CDK2